Pathway: purine nucleoside salvage
Organism: Korarchaeum cryptofilum (strain OPF8)

Class: Purine metabolism

Member: Probable 6-oxopurine nucleoside phosphorylase, gene Kcr_1502, UniProt B1L719, EC 2.4.2.1
  a purine D-ribonucleoside + phosphate = a purine nucleobase + alpha-D-ribose 1-phosphate [RHEA:19805]
  Function: Purine nucleoside phosphorylase which is highly specific for 6-oxopurine nucleosides. Cleaves guanosine or inosine to respective bases and sugar-1-phosphate molecules. Involved in purine salvage.
  Evidence for the pathway: by sequence model
